Class: voltage-gated ion channel

Ligands:
- Approved drug: amiloride (channel blocker, non-selective; human)
- DOG (activator, agonist; mouse; PMID 10488066)
- OAG (activator, agonist; mouse; PMID 10488066)
- OptoBI-1 (activator, activation; human; photoswitch activation; concentration range: 1-2x10-5M; PMID 30997005)
- pyrazolopyrimidine 4n (activator, activation; pIC50 6.1; human; PMID 28395140)
- 2-APB (channel blocker, non-selective; human)
- BI 749327 (channel blocker, antagonist; pIC50 6.3; human; PMID 31028142)
- La3+ (channel blocker, antagonist, non-selective; mouse; PMID 10488066)
- SAR7334 (channel blocker; pIC50 6.7; human; PMID 25847402)
- SH045 (channel blocker; pIC50 7.7; human; PMID 29522264)
- SH045 (channel blocker; pIC50 6.7; human; PMID 29522264)
- SKF96365 (channel blocker, antagonist, non-selective; mouse; PMID 10488066)
- larixyl acetate (channel blocker, inhibition; pIC50 6.3; human; PMID 26500253)

Target: TRPC7
Family: Transient Receptor Potential channels (TRP)
Genes: human TRPC7; mouse Trpc7; rat Trpc7